GALNS (Homo sapiens): relations recorded in Comparative Toxicogenomics Database
This database curates links between chemicals and genes. Its gene-to-gene pairs are inferred by rule, often only because both genes are linked to the same chemical, so the cited papers may not show a direct effect.

GALNS is affected by 2,3,7,8-tetrachlorodibenzodioxine [PMID 20106945]; CGP 52608 [PMID 28238834]; Enterolactone [PMID 19167446]; Yessotoxin [PMID 30679557]; aflatoxin B1 [PMID 30157460]; all-trans-retinoic acid [PMID 33167477]; benzo[a]pyrene [PMID 27901495]; benzo[e]pyrene [PMID 30157460]; coumestrol [PMID 19167446]; diazinon [PMID 22964155]; methapyrilene [PMID 30157460]; methylmercury chloride [PMID 28001369]; nickel sulfate [PMID 22714537]; ozone [PMID 35430440]; paracetamol [PMID 22230336, 33387578]; potassium dichromate [PMID 23718831]; sodium arsenite [PMID 22714537, 29361514]; sunitinib [PMID 31533062]; temozolomide [PMID 31758290]; tert-butyl hydroperoxide [PMID 15336504]; torkinib [PMID 30679557]; urethane [PMID 28818685]; valproic acid [PMID 17292431, 23179753, 25064622, 25979313, 28001369, 29154799].
GALNS is in a complex with RORA.